MNXR160183: reaction in the MetaNetX namespace

Reaction: L-3-Aminoisobutanoate (MNXM1092532) + pyruvate (MNXM23) = (S)-2-methyl-3-oxopropanoate (MNXM1105058) + L-alanine (MNXM1105732)
Not balanced or not checked.
Compounds:
- L-3-Aminoisobutanoate (MNXM1092532; biggM:aibut)
- pyruvate (MNXM23; chebi:15361), C3H3O3, charge -1, SMILES CC(=O)C(=O)[O-]
- (S)-2-methyl-3-oxopropanoate (MNXM1105058; chebi:62413), C4H5O3, charge -1, SMILES C[C@@H](C=O)C(=O)[O-]
- L-alanine (MNXM1105732; chebi:57972), C3H7NO2, charge 0, SMILES C[C@H]([NH3+])C(=O)[O-]

The same reaction in each source database:
- BiGG OOAP: Pyruvate + L-3-Aminoisobutanoate = L-Alanine + (S)-Methylmalonate semialdehyde
